# lexA regulon

Organism: Bacillus subtilis subsp. subtilis str. 168
Source: Abasy Atlas

Repressed targets (60):
- hupA (BSU22790), non-specific DNA-binding protein HBsu: weak evidence
- xkdA (BSU12500), phage-like element PBSX protein XkdA: weak evidence
- recA (BSU16940), recombinase RecA: weak evidence
- pcrA (BSU06610), ATP-dependent DNA helicase PcrA: weak evidence
- ydiO (BSU06060), BsuMI modification methylase subunit YdiO: weak evidence
- uvrX (BSU21500), UV-damage repair protein UvrX: weak evidence
- yqzH (BSU23720), hypothetical protein: weak evidence
- ydiP (BSU06070), BsuMI modification methylase subunit YdiP: weak evidence
- ydgH (BSU05650), membrane protein: weak evidence
- dinB2 (BSU23710), Y family DNA polymerase V bypassing lesions during replication: weak evidence
- ruvA (BSU27740), holliday junction ATP-dependent DNA helicase RuvA: weak evidence
- yerH (BSU06630), lipoprotein: weak evidence
- ruvB (BSU27730), holliday junction ATP-dependent DNA helicase RuvB: weak evidence
- uvrC (BSU28490), UvrABC system protein C: weak evidence
- uvrB (BSU35170), UvrABC system protein B: weak evidence
- uvrA (BSU35160), UvrABC system protein A: weak evidence
- yolD (BSU21510), hypothetical protein: weak evidence
- ybaK (BSU01520), hypothetical protein: weak evidence
- ligA (BSU06620), DNA ligase: weak evidence
- yolC (BSU21520), hypothetical protein: weak evidence
- yqkC (BSU23650), hypothetical protein: weak evidence
- yqkB (BSU23660), hypothetical protein: weak evidence
- yqkA (BSU23670), hypothetical protein: weak evidence
- pcrB (BSU06600), heptaprenylglyceryl phosphate synthase: weak evidence
- ypuD (BSU23300), hypothetical protein: weak evidence
- yqjZ (BSU23680), hypothetical protein: weak evidence
- ydgG (BSU05640), MarR family transcriptional regulator: weak evidence
- sipV (BSU10490), signal peptidase I V: weak evidence
- dnaE (BSU29230), DNA polymerase III subunit alpha: weak evidence
- ykvR (BSU13800), hypothetical protein: weak evidence
- aprX (BSU17260), serine protease AprX: weak evidence
- yqjY (BSU23690), hypothetical protein: weak evidence
- ytsJ (BSU29220), NAD-dependent malic enzyme 4: weak evidence
- yobH (BSU18930), DNA repair protein: weak evidence
- vpr (BSU38090), minor extracellular protease vpr: weak evidence
- tagC (BSU35770), major teichoic acid biosynthesis protein C: weak evidence
- parE (BSU18090), DNA topoisomerase 4 subunit B: weak evidence
- rocR (BSU40350), arginine utilization regulatory protein RocR: weak evidence
- sda (BSU25690), sporulation inhibitor sda: weak evidence
- ynzC (BSU17880), hypothetical protein: weak evidence
- dinB (BSU05630), protein DinB: weak evidence
- cwlD (BSU01530), germination-specific N-acetylmuramoyl-L-alanine amidase: weak evidence
- yhaM (BSU09930), 3'-5' exoribonuclease YhaM: weak evidence
- parC (BSU18100), DNA topoisomerase 4 subunit A: weak evidence
- corA (BSU24740), CorA-type divalent ion transporter: weak evidence
- yhaZ (BSU09810), hypothetical protein: weak evidence
- yozL (BSU18950), hypothetical protein: weak evidence
- yozM (BSU18960), prophage-derived-like protein YozM: weak evidence
- yozK (BSU18940), DNA repair protein UvrX: weak evidence
- yqjX (BSU23700), hypothetical protein: weak evidence
- yhjE (BSU10480), membrane protein: weak evidence
- yhaN (BSU09920), hypothetical protein: weak evidence
- yhaO (BSU09910), metallophosphoesterase: weak evidence
- yqhB (BSU24750), hypothetical protein: weak evidence
- yhjD (BSU10470), hypothetical protein: weak evidence
- yneB (BSU17870), resolvase homolog YneB: weak evidence
- lexA (BSU17850), lexa repressor: weak evidence
- yneA (BSU17860), cell division suppressor protein YneA: weak evidence
- yorB (BSU20440), hypothetical protein: weak evidence
- yorC (BSU20430), hypothetical protein: weak evidence

Regulator gene: BSU17850, transcriptional repressor of the SOS regulon
